# Caspase-10 (CASP10, UniProt Q92851)

Organism: Homo sapiens
EC: 3.4.22.63

## Reactions it takes part in
[Tumor necrosis factor ligand superfamily member 6:Tumor necrosis factor receptor superfamily member 6 (FAS):Fas associated factor 1:FAS-associated death domain protein:Death domain-associated protein 6:Caspase-10] => Dual specificity mitogen-activated protein kinase kinase 4 + Phosphate
Caspase-10 => Caspase-7
FASL+FAS+FADD complex + Caspase-10 => [FASL+FAS+FADD complex:Caspase-10]
[FASL+FAS+FADD complex:Caspase-8] + [FASL+FAS+FADD complex:Caspase-10] => via Death Receptors in the presence of ligand

## Regulation
Caspase-10 activates (+) Caspase-3
Caspase-10 activates (+) Caspase-7

## Function
Involved in the activation cascade of caspases responsible for apoptosis execution. Recruited to both Fas- and TNFR-1 receptors in a FADD dependent manner. May participate in the granzyme B apoptotic pathways. Cleaves and activates caspase-3, -4, -6, -7, -8, and -9. Hydrolyzes the small- molecule substrates, Tyr-Val-Ala-Asp-|-AMC and Asp-Glu-Val-Asp-|-AMC.